PREX1 (Homo sapiens): relations recorded in Comparative Toxicogenomics Database
Pathway Commons computed the links between genes from records about chemicals. Many just mean that two genes share a chemical or a treatment in the cited papers.

PREX1 has its expression controlled by ESR2 [PMID 20884965]; INS [PMID 28628672]; NOG [PMID 27188386].
PREX1 is affected by (-)-demecolcine [PMID 23649840]; 17beta-estradiol [PMID 21185374, 32145629]; 2-palmitoylglycerol [PMID 37199045]; 3-isobutyl-1-methyl-7H-xanthine [PMID 28628672]; Aflatoxin B2 alpha [PMID 30157460]; BKM120 [PMID 36139627]; Enterolactone [PMID 19167446]; FR900359 [PMID 37730182]; Glucose [PMID 32942007]; O-methyleugenol [PMID 32234424]; acrylamide [PMID 28959563, 32763439]; aflatoxin B1 [PMID 32234424]; all-trans-retinoic acid [PMID 21934132]; aristolochic acid A [PMID 33212167]; benzo[a]pyrene [PMID 20064835, 22316170, 27901495, 30157460]; benzo[e]pyrene [PMID 30157460]; bisphenol A [PMID 28628672]; butanal [PMID 26079696]; cerium trichloride [PMID 28954213]; cisplatin [PMID 27392435, 27594783]; cobalt dichloride [PMID 19320972]; copper(II) sulfate [PMID 19549813]; coumestrol [PMID 19167446]; dexamethasone [PMID 28628672]; disodium selenite [PMID 18175754].
PREX1 is affected by dorsomorphin [PMID 27188386]; doxorubicin [PMID 29803840]; ethyl methanesulfonate [PMID 23649840]; genistein [PMID 20884965]; indometacin [PMID 28628672]; methapyrilene [PMID 30157460]; methyl methanesulfonate [PMID 23649840, 26011545]; methylmercury chloride [PMID 28001369]; nickel atom [PMID 25583101]; nitrogen dioxide [PMID 27206323]; ozone [PMID 35430440]; panobinostat [PMID 26272509, 27188386]; paracetamol [PMID 26690555, 33387578]; sodium arsenite [PMID 28229933]; sotorasib [PMID 36139627]; temozolomide [PMID 31758290]; trametinib [PMID 36139627]; trichostatin A [PMID 24935251, 26272509, 27188386]; triclosan [PMID 30510588]; valproic acid [PMID 23179753, 24383497, 25979313, 26272509, 27188386, 28001369 and 1 more]; vorinostat [PMID 26272509, 27188386].